DPM3: pathway-derived functional interactions
Reactome functional interaction network. Organism: Homo sapiens.

DPM3 is functionally linked, without direction, to [same complex] DPM1, DPM2.